Reaction: a reduced flavin (MNXM728238) + (22S,24R)-22-hydroxy-5alpha-ergostan-3-one (MNXM730419) + O2 (MNXM735438) = an oxidized flavin (MNXM729100) + 3-dehydro-6-deoxoteasterone (MNXM732213) + H2O (WATER)
Not balanced or not checked.
Compounds:
- a reduced flavin (MNXM728238; chebi:62787), C12H11N4O2*, charge 0, SMILES [*]N1C2=CC(C)=C(C)C=C2NC2=C1NC(=O)NC2=O
- (22S,24R)-22-hydroxy-5alpha-ergostan-3-one (MNXM730419; chebi:59411), C28H48O2, charge 0, SMILES CC(C)[C@H](C)C[C@H](O)[C@@H](C)[C@H]1CC[C@H]2[C@@H]3CC[C@H]4CC(=O)CC[C@]4(C)[C@H]3CC[C@]12C
- O2 (MNXM735438; chebi:15379), O2, charge 0, SMILES O=O
- an oxidized flavin (MNXM729100; chebi:60531), C12H8N4O2*, charge -1, SMILES [*]N1C2=CC(C)=C(C)C=C2N=C2C(=O)[N-]C(=O)N=C21
- 3-dehydro-6-deoxoteasterone (MNXM732213; chebi:20710), C28H48O3, charge 0, SMILES CC(C)[C@H](C)[C@@H](O)[C@H](O)[C@@H](C)[C@H]1CC[C@H]2[C@@H]3CC[C@H]4CC(=O)CC[C@]4(C)[C@H]3CC[C@]12C
- H2O (WATER; mnx:WATER), H2O, charge 0, SMILES [H]O[H]

The same reaction in each source database:
- MetaCyc: (22S)-22-hydroxy-5alpha-campestan-3-one + dioxygen + a reduced [NADPH-hemoprotein reductase] => 3-dehydro-6-deoxoteasterone + an oxidized [NADPH-hemoprotein reductase] + H2O

Names: 22alpha-hydroxysteroid 23-monooxygenase
EC numbers: 1.14.14.147 (22alpha-hydroxysteroid 23-monooxygenase)
Source identifiers: MetaCyc RXN-11101
MetaNetX MNXR116703
